Text mining of the figure suggests these Homo sapiens genes: MYB, MBS1, MBS2, FAH, GSTZ1, COMT, CCR2, CCR3

Caption: Genes up- and downstream of flavonol biosynthesis are also affected in the Δy mutants. The figure represents the next biosynthetic processes upstream of flavonoid biosynthesis: cycle; shikimate, chorismate, and arogenate pathways; core phenylpropanoid pathway; phenolic acid and lignin pathways; resveratrol biosynthesis; and l-Phe catabolism. In addition, the flavonoid transport process is shown downstream of flavonoid biosynthesis. Those genes differentially down-regulated (blue) are shown by arrows (the thicker the arrow, the higher the fold change). motifs found in their promoters were also included (in colored boxes). Genes in gray were not differentially expressed in the Δy mutants. Genes and metabolites differentially expressed both in the y mutant and in other y-lines are marked “a” and “b,” respectively; those differentially expressed only in the Δy mutants are marked “c” (in red). NAD+-ME, NAD+-MALIC ENZYME; PDT, PREPHRENATE DEHYDRATASE; COMT, CAFFEIC ACID O-METHYLTRANSFERASE; HCT, CINNAMOYL COA TRANSFERASE; UDP-GT, GLUCURONOSYL TRANSFERASE.
Paper: Characterization of a New Pink-Fruited Tomato Mutant Results in the Identification of a Null Allele of the SlMYB12 Transcription Factor. Josefina-Patricia Fernandez-Moreno, et al. Plant Physiol. 2016 Jul;171(3):1821-1836. PMC4936558, F6
Pathway figure: Genes up- and downstream of flavonol biosynthesis are also affected in the Δy mutants
